Pathway: glycerol degradation via glycerol kinase pathway
Organism: Photorhabdus laumondii subsp. laumondii (strain DSM 15139 / CIP 105565 / TT01) (Photorhabdus luminescens subsp. laumondii)

Class: Polyol metabolism

Sub-pathway: sn-glycerol 3-phosphate from glycerol
Step 1 of 1: Glycerol kinase, gene glpK (plu4768), UniProt Q7MYB6, EC 2.7.1.30
  glycerol + ATP = sn-glycerol 3-phosphate + ADP + H(+) [RHEA:21644]
  Regulation: Activity of this regulatory enzyme is affected by several metabolites. Allosterically and non-competitively inhibited by fructose 1,6-bisphosphate (FBP) and unphosphorylated phosphocarrier protein EIIA-Glc (III-Glc), an integral component of the bacterial phosphotransferase (PTS) system.
  Function: Key enzyme in the regulation of glycerol uptake and metabolism. Catalyzes the phosphorylation of glycerol to yield sn-glycerol 3-phosphate.
  Evidence for the pathway: by sequence model
